SERPINC1 (Homo sapiens): relations recorded in Comparative Toxicogenomics Database
Gene-to-gene relations here were derived automatically, often by joining two papers through a shared chemical. They need not mean that one gene acts on the other.

SERPINC1 has its state changed by ABCB1 [PMID 8001500, 10580886, 16376047]; ATOX1 [PMID 23896426, 32278528]; ATP7A [PMID 11350187, 14985339, 15467011, 15923132, 21336677, 23345593 and 5 more]; ATP7B [PMID 16549536, 23896426, 24368744, 24522273, 32278528]; CLDN3 [PMID 23053666, 23896426]; CLDN4 [PMID 23053666, 23896426]; MTHFR [PMID 23896426, 24583748]; SCO1 [PMID 21563821, 23896426]; SCO2 [PMID 21563821, 23345593, 23896426]; SELENBP1 [PMID 23720494, 23896426]; SLC31A1 [PMID 23896426, 25594011, 32278528]; SLC31A2 [PMID 23896426, 24522273]; SLC8A1 [PMID 10329968, 23896426]; SMIM1 [PMID 23720494, 23896426].
SERPINC1 is affected by 17alpha-ethynylestradiol [PMID 6889048, 11994571, 12618251, 14561536, 14981370, 15288212 and 2 more]; 17beta-estradiol [PMID 17393018]; 2,3-dimethoxynaphthalene-1,4-dione [PMID 17547211]; Aminocaproic Acid [PMID 11304663]; Copper; Licochalcone B [PMID 33647349]; Mercury [PMID 17547211]; N-nitrosodiethylamine [PMID 21527772]; O-methyleugenol [PMID 32234424]; aflatoxin B1 [PMID 19770486, 20106945, 21632981, 27153756]; amidotrizoic acid [PMID 2020943]; antimony(0) [PMID 17547211]; benzo[a]pyrene [PMID 22316170, 32234424]; benzo[e]pyrene [PMID 30157460]; bisphenol A [PMID 21786754, 30903817]; busulfan [PMID 15580502]; cadmium atom [PMID 17547211]; cadmium dichloride [PMID 17547211, 33453195]; chlorotrianisene [PMID 453287]; chromium atom [PMID 17547211]; clobazam [PMID 16376047]; clofibrate [PMID 73932]; clothianidin [PMID 31626844]; cobalt dichloride [PMID 17553155]; copper(II) sulfate [PMID 19549813].
SERPINC1 is affected by cortisol [PMID 12682474]; cyclosporin A [PMID 2859508, 20106945, 27989131]; dienogest [PMID 15288212]; dipotassium bis[mu-tartrato(4-)]diantimonate(2-) trihydrate [PMID 17547211]; estrogen [PMID 55783, 4688259]; gestodene [PMID 11994571, 12618251]; heparin [PMID 73932, 7895349, 8122184, 11869846]; hydrogen peroxide [PMID 20044591, 34581912]; ioxaglic acid [PMID 2020943]; ivermectin [PMID 32959892]; levonorgestrel [PMID 12618251, 14981370, 15288212]; medroxyprogesterone acetate [PMID 1828463]; metformin [PMID 29458015]; methapyrilene [PMID 30157460]; nickel atom; nickel dichloride [PMID 17547211]; norethisterone [PMID 14561536]; norethisterone acetate [PMID 17393018]; norgestimate [PMID 12618251]; paracetamol [PMID 26690555, 29067470, 33387578]; phenformin [PMID 29458015]; phenytoin [PMID 16376047]; potassium dichromate [PMID 17547211, 23608068]; prednisone [PMID 11304663]; progestin [PMID 4688259].
SERPINC1 is affected by quercetin [PMID 21632981]; silicon dioxide [PMID 23806026]; sodium arsenite [PMID 29301061, 29361514, 32844245]; tamoxifen [PMID 14692654]; testosterone enanthate [PMID 8585008]; toremifene [PMID 14692654]; valproic acid [PMID 15901671, 29154799]; warfarin [PMID 73932].
SERPINC1 is in a complex with F2.